CTP biosynthesis via de novo pathway in Salmonella schwarzengrund (strain CVM19633)

Class: Pyrimidine metabolism

Sub-pathway: CTP from UDP
Step 2 of 2: CTP synthase, gene pyrG (SeSA_A3111), UniProt B4TTY6, EC 6.3.4.2
  UTP + L-glutamine + ATP + H2O = CTP + L-glutamate + ADP + phosphate + 2 H(+) [RHEA:26426]
  L-glutamine + H2O = L-glutamate + NH4(+) [RHEA:15889]
  UTP + NH4(+) + ATP = CTP + ADP + phosphate + 2 H(+) [RHEA:16597]
  Regulation: Allosterically activated by GTP, when glutamine is the substrate; GTP has no effect on the reaction when ammonia is the substrate. The allosteric effector GTP functions by stabilizing the protein conformation that binds the tetrahedral intermediate(s) formed during glutamine hydrolysis. Inhibited by the product CTP, via allosteric rather than competitive inhibition.
  Function: Catalyzes the ATP-dependent amination of UTP to CTP with either L-glutamine or ammonia as the source of nitrogen. Regulates intracellular CTP levels through interactions with the four ribonucleotide triphosphates.
  Evidence for the pathway: by sequence model
